Thiosulfate-binding protein (cysP, b2425, UniProt P16700)

Organism: Escherichia coli K-12 MG1655
Location: Periplasm
General function: Involved in transporter activity
Specific function: Part of the ABC transporter complex cysAWTP (TC 3.A.1.6.1) involved in sulfate/thiosulfate import. This protein specifically binds thiosulfate and is involved in its transmembrane transport

Metabolites
Adenosine triphosphate; ADP; Hydrogen ion; Molybdate; Phosphate; Selenite; Selenocystathionine; Sulfate; Thiosulfate; Water

Gene Ontology
Component: cell part; outer membrane-bounded periplasmic space; periplasmic space
Function: anion transmembrane transporter activity; inorganic anion transmembrane transporter activity; ion transmembrane transporter activity; secondary active sulfate transmembrane transporter activity; substrate-specific transmembrane transporter activity; sulfate transmembrane transporter activity; sulfate transmembrane-transporting ATPase activity; transmembrane transporter activity; transporter activity
Process: anion transport; establishment of localization; inorganic anion transport; ion transport; sulfate transport; transport

References
PMID 9278503, PMID 16738553, PMID 2188959, PMID 9298646, PMID 9205837